MNXR111287: R07694

Reaction: 1,2-Anthracenediol = 1-Methoxy-2-hydroxyanthracene
Not balanced or not checked.

The same reaction in each source database:
- KEGG R07694: 1,2-Anthracenediol <=> 1-Methoxy-2-hydroxyanthracene
- ModelSEED rxn07508 (R07694): 1,2-Anthracenediol = 1-Methoxy-2-hydroxyanthracene
